Type: protein
Organism: Homo sapiens

Targets:
[this protein] down-regulates Synaptic_vesicle_exocytosis (phenotype) (indirect). PMID 33809712
[this protein] up-regulates the activity of ACTB by binding. PMID 15265865
[this protein] up-regulates the activity of Actin_cytoskeleton_reorganization (phenotype) by binding. PMID 15265865
[this protein] up-regulates the activity of RAB3A by binding. PMID 15265865

Regulator: SYN1
Identifier: P17600
Protein name: Synapsin-1